Pathway: adenosylcobalamin biosynthesis
Organism: Neisseria meningitidis serogroup C (strain 053442)

Class: Cofactor biosynthesis

Sub-pathway: precorrin-2 from uroporphyrinogen III
Step 1 of 1: Siroheme synthase, gene cysG (NMCC_1074), UniProt A9LZ77, EC 2.1.1.107, 1.3.1.76, 4.99.1.4
  uroporphyrinogen III + 2 S-adenosyl-L-methionine = precorrin-2 + 2 S-adenosyl-L-homocysteine + H(+) [RHEA:32459]
  precorrin-2 + NAD(+) = sirohydrochlorin + NADH + 2 H(+) [RHEA:15613]
  siroheme + 2 H(+) = sirohydrochlorin + Fe(2+) [RHEA:24360]
  Function: Multifunctional enzyme that catalyzes the SAM-dependent methylations of uroporphyrinogen III at position C-2 and C-7 to form precorrin-2 via precorrin-1. Then it catalyzes the NAD-dependent ring dehydrogenation of precorrin-2 to yield sirohydrochlorin. Finally, it catalyzes the ferrochelation of sirohydrochlorin to yield siroheme.
  Evidence for the pathway: by sequence model

Sub-pathway: sirohydrochlorin from precorrin-2
Step 1 of 1: Siroheme synthase, gene cysG (NMCC_1074), UniProt A9LZ77, EC 2.1.1.107, 1.3.1.76, 4.99.1.4
  uroporphyrinogen III + 2 S-adenosyl-L-methionine = precorrin-2 + 2 S-adenosyl-L-homocysteine + H(+) [RHEA:32459]
  precorrin-2 + NAD(+) = sirohydrochlorin + NADH + 2 H(+) [RHEA:15613]
  siroheme + 2 H(+) = sirohydrochlorin + Fe(2+) [RHEA:24360]
  Function: Multifunctional enzyme that catalyzes the SAM-dependent methylations of uroporphyrinogen III at position C-2 and C-7 to form precorrin-2 via precorrin-1. Then it catalyzes the NAD-dependent ring dehydrogenation of precorrin-2 to yield sirohydrochlorin. Finally, it catalyzes the ferrochelation of sirohydrochlorin to yield siroheme.
  Evidence for the pathway: by sequence model
